Candidate Homo sapiens genes, from OCR of the figure and alias matching: CD80, CD86, CD28

Caption: CTLA-4 pathway: (A) T cell activation in response to the tumor-associated antigen requires 2 signals. The first signal is achieved when the major histocompatibility complex (MHC) on the surface of the antigen-presenting cell (APC) recognizes the T-cell receptor (TCR) of the T cell. The second signal is the binding of CD80/86 (also known as B7) on the APC cell with the CD28 receptor on the T cell. This will lead to the activation of the immune response against the tumor cells. (B) CTLA-4 (cytotoxic T-lymphocyte-associated antigen-4), a homolog of CD28, is a checkpoint present on T cells that limits proliferative response of activated T-cell by competing with CD28 for its ligand CD80/86. This inhibition will interrupt the second signal. (C) Monoclonal antibodies against CTLA-4 block CTLA-4 and will lead to T- cell activation and proliferation against the tumor cells.
Paper: Thyroid Dysfunctions Due to Immune Checkpoint Inhibitors: A Review. Rawaa El Sabbagh, et al. Int J Gen Med. 2020;13:1003-1009. PMC7650809, F1
Pathway figure: CTLA-4 pathway: (A) T cell activation in response to the tumor-associated antigen requires 2 signals
